A KEGG ortholog group

## Pathways
ABC transporters (map02010)

## Functional classification
KEGG Orthology (KO) > Brite Hierarchies > Protein families: signaling and cellular processes > Transporters
Transporters > ABC transporters, prokaryotic type > ABC-2 type and other transporters > Lipoprotein-releasing transporter

The ortholog described above: lipoprotein-releasing system permease protein
KEGG ortholog K09808
Symbol: lolC_E_F

## Genes in model organisms
Escherichia coli K-12 MG1655: lolC, lolE
Pseudomonas aeruginosa PAO1: PA2986, PA2988

## Cross-references
COG: COG4591
TC: 3.A.1.125

## References
Yakushi T et al. A new ABC transporter mediating the detachment of lipid-modified proteins from membranes. Nat Cell Biol 2:212-8 (2000) doi:10.1038/35008635
McClain MS et al. Lipoprotein Processing and Sorting in Helicobacter pylori. mBio 11:e00911-20 (2020) doi:10.1128/mBio.00911-20
